# BMP signaling pathway
KEGG network element N01453, Homo sapiens
Type: Reference

[Definition]
BMP -> ((ACVR2A,ACVR2B,BMPR2)+(BMPR1A,BMPR1B,ACVR1)) -> (SMAD1,SMAD5,SMAD9) == SMAD4

[Steps]
Step 1: BMP (BMP2, BMP4, BMP5, BMP6, BMP7, BMP8A, BMP8B, GDF5, GDF6, GDF7) activates ((ACVR2A,ACVR2B,BMPR2)+(BMPR1A,BMPR1B,ACVR1)) ((ACVR2A, ACVR2B, BMPR2)+(BMPR1A, BMPR1B, ACVR1)).
Step 2: ((ACVR2A,ACVR2B,BMPR2)+(BMPR1A,BMPR1B,ACVR1)) activates (SMAD1,SMAD5,SMAD9).
Step 3: (SMAD1,SMAD5,SMAD9) forms a complex with SMAD4.

[Genes]
  BMP2; bone morphogenetic protein 2 (GeneID 650)
  BMP4; bone morphogenetic protein 4 (GeneID 652)
  BMP5; bone morphogenetic protein 5 (GeneID 653)
  BMP6; bone morphogenetic protein 6 (GeneID 654)
  BMP7; bone morphogenetic protein 7 (GeneID 655)
  BMP8A; bone morphogenetic protein 8a (GeneID 353500)
  BMP8B; bone morphogenetic protein 8b (GeneID 656)
  GDF5; growth differentiation factor 5 (GeneID 8200)
  GDF6; growth differentiation factor 6 (GeneID 392255)
  GDF7; growth differentiation factor 7 (GeneID 151449)
  ACVR2A; activin A receptor type 2A (GeneID 92)
  ACVR2B; activin A receptor type 2B (GeneID 93)
  BMPR2; bone morphogenetic protein receptor type 2 (GeneID 659)
  BMPR1A; bone morphogenetic protein receptor type 1A (GeneID 657)
  BMPR1B; bone morphogenetic protein receptor type 1B (GeneID 658)
  ACVR1; activin A receptor type 1 (GeneID 90)
  SMAD1; SMAD family member 1 (GeneID 4086)
  SMAD5; SMAD family member 5 (GeneID 4090)
  SMAD9; SMAD family member 9 (GeneID 4093)
  SMAD4; SMAD family member 4 (GeneID 4089)

[Network maps]
  TGFB signaling (nt06507)

[Pathways]
  TGF-beta signaling pathway (hsa04350)

[References]
  Seeger P et al. The TGF-beta superfamily in dendritic cell biology. Cytokine Growth Factor Rev 26:647-57 (2015) PMID:26115564
  Wakefield LM and Hill CS. Beyond TGFbeta: roles of other TGFbeta superfamily members in cancer. Nat Rev Cancer 13:328-41 (2013) PMID:23612460
  Katagiri T and Watabe T. Bone Morphogenetic Proteins. Cold Spring Harb Perspect Biol 8:a021899 (2016) PMID:27252362
